Organism: Lactobacillus rhamnosus GG
Source: RegPrecise 3
Regulator type: RNA regulatory element
Size: 1 genes in 1 operons
Method: comparative genomics reconstruction; positions are relative to the first gene's start codon

Regulated operons:
Operon argS
  Element: TATAGATCCGGTGAG... at -216 (score 47.5)
  argS (LGG_01786): Arginyl-tRNA synthetase (EC 6.1.1.19)

Regulon: T-box(Arg) regulon
Biological process: Amino acid metabolism
Effector: Arg-tRNA
Regulator family: RF00230
Regulog: T-box(Arg) - Lactobacillaceae
